Pathway: thiamine diphosphate biosynthesis
Organism: Thermotoga petrophila (strain ATCC BAA-488 / DSM 13995 / JCM 10881 / RKU-1)

Class: Cofactor biosynthesis

Member: Phosphomethylpyrimidine synthase, gene thiC (Tpet_0141), UniProt A5IIZ7, EC 4.1.99.17
  5-amino-1-(5-phospho-beta-D-ribosyl)imidazole + S-adenosyl-L-methionine = 4-amino-2-methyl-5-(phosphooxymethyl)pyrimidine + CO + 5'-deoxyadenosine + formate + L-methionine + 3 H(+) [RHEA:24840]
  Cofactors: [4Fe-4S] cluster
  Evidence for the pathway: by sequence model
